MNXR172662: 14849

Reaction: Na(+) [side 1] + glycine betaine [side 2] = Na(+) [side 2] + glycine betaine [side 1]
Mass and charge balanced. Transport between compartments.

The same reaction in each source database:
- SABIO-RK 14849#2 (14849): Na+ [inside] + Betaine [outside] <=> Na+ [outside] + Betaine [inside]
